theaflavin
Mus musculus, Comparative Toxicogenomics Database, MeSH C056068

Theaflavin results in increased expression of mRNA:
- Myhc, Myod1, Myog (PMID 32830510)

Interactions in context:
- theaflavin inhibits the reaction [Diethylnitrosamine results in decreased expression of APC mRNA] (PMID 27058323)
- theaflavin inhibits the reaction [Diethylnitrosamine results in decreased expression of APC protein] (PMID 27058323)
- theaflavin inhibits the reaction [APOE gene mutant form results in decreased activity of NOS3 protein] (PMID 20093625)
- theaflavin inhibits the reaction [APOE gene mutant form results in increased expression of PTGR1 protein] (PMID 20093625)
- theaflavin inhibits the reaction [APOE gene mutant form results in increased expression of SELP protein] (PMID 20093625)
- theaflavin inhibits the reaction [Benzo(a)pyrene results in increased expression of BCL2 mRNA] (PMID 18656336)
- theaflavin inhibits the reaction [Diethylnitrosamine results in increased expression of CCND1 mRNA] (PMID 27058323)
- theaflavin inhibits the reaction [Diethylnitrosamine results in increased expression of CD44 protein] (PMID 27058323)
- theaflavin inhibits the reaction [Diethylnitrosamine results in decreased expression of CDH1 mRNA] (PMID 27058323)
- [theaflavin co-treated with Polylactic Acid-Polyglycolic Acid Copolymer analog] inhibits the reaction [9,10-Dimethyl-1,2-benzanthracene results in increased expression of CDKN1A mRNA] (PMID 23717041)
- theaflavin inhibits the reaction [9,10-Dimethyl-1,2-benzanthracene results in increased expression of CDKN1A mRNA] (PMID 23717041)
- theaflavin inhibits the reaction [Diethylnitrosamine results in increased expression of CTNNB1 mRNA] (PMID 27058323)
- theaflavin inhibits the reaction [Diethylnitrosamine results in increased expression of CTNNB1 protein] (PMID 27058323)
- theaflavin inhibits the reaction [Diethylnitrosamine results in increased expression of EGFR mRNA] (PMID 27058323)
- [theaflavin co-treated with Polylactic Acid-Polyglycolic Acid Copolymer analog] inhibits the reaction [9,10-Dimethyl-1,2-benzanthracene results in decreased expression of ERCC1 mRNA] (PMID 23717041)
- [theaflavin co-treated with Polylactic Acid-Polyglycolic Acid Copolymer analog] inhibits the reaction [9,10-Dimethyl-1,2-benzanthracene results in increased expression of GADD45A mRNA] (PMID 23717041)
- theaflavin inhibits the reaction [Diethylnitrosamine results in increased expression of GLI1 mRNA] (PMID 27058323)
- theaflavin inhibits the reaction [Diethylnitrosamine results in increased expression of GLI1 protein] (PMID 27058323)
- theaflavin inhibits the reaction [Benzo(a)pyrene results in increased expression of HRAS mRNA] (PMID 18656336)
- theaflavin inhibits the reaction [Benzo(a)pyrene results in increased expression of HRAS protein] (PMID 18656336)
- theaflavin inhibits the reaction [INS1 protein affects the localization of SLC2A4 protein] (PMID 18591783)
- theaflavin inhibits the reaction [INS1 protein results in increased uptake of Deoxyglucose] (PMID 18591783)
- [theaflavin co-treated with Polylactic Acid-Polyglycolic Acid Copolymer analog] inhibits the reaction [9,10-Dimethyl-1,2-benzanthracene results in increased expression of MDM2 mRNA] (PMID 23717041)
- theaflavin inhibits the reaction [9,10-Dimethyl-1,2-benzanthracene results in increased expression of MDM2 mRNA] (PMID 23717041)
- theaflavin inhibits the reaction [Benzo(a)pyrene results in increased expression of MYC mRNA] (PMID 18656336)
- theaflavin inhibits the reaction [Diethylnitrosamine results in increased expression of MYC mRNA] (PMID 27058323)
- [theaflavin co-treated with Polylactic Acid-Polyglycolic Acid Copolymer analog] inhibits the reaction [9,10-Dimethyl-1,2-benzanthracene results in increased expression of PTGS2 mRNA] (PMID 23717041)
- theaflavin inhibits the reaction [9,10-Dimethyl-1,2-benzanthracene results in increased expression of PTGS2 mRNA] (PMID 23717041)
- theaflavin inhibits the reaction [Diethylnitrosamine results in decreased expression of SFRP1 mRNA] (PMID 27058323)
- theaflavin inhibits the reaction [Diethylnitrosamine results in decreased expression of SFRP1 protein] (PMID 27058323)
- theaflavin inhibits the reaction [Diethylnitrosamine results in increased expression of SMO mRNA] (PMID 27058323)
- theaflavin inhibits the reaction [Diethylnitrosamine results in increased expression of SMO protein] (PMID 27058323)
- [theaflavin co-treated with Polylactic Acid-Polyglycolic Acid Copolymer analog] inhibits the reaction [9,10-Dimethyl-1,2-benzanthracene results in increased expression of TRP53 mRNA] (PMID 23717041)
- theaflavin inhibits the reaction [9,10-Dimethyl-1,2-benzanthracene results in increased expression of TRP53 mRNA] (PMID 23717041)
- theaflavin promotes the reaction [Benzo(a)pyrene results in increased expression of TRP53 mRNA] (PMID 18656336)
- [theaflavin co-treated with Polylactic Acid-Polyglycolic Acid Copolymer analog] inhibits the reaction [9,10-Dimethyl-1,2-benzanthracene results in decreased expression of XRCC1 mRNA] (PMID 23717041)
- [theaflavin co-treated with Polylactic Acid-Polyglycolic Acid Copolymer analog] inhibits the reaction [9,10-Dimethyl-1,2-benzanthracene results in decreased expression of XRCC3 mRNA] (PMID 23717041)
- theaflavin inhibits the reaction [9,10-Dimethyl-1,2-benzanthracene results in decreased expression of XRCC3 mRNA] (PMID 23717041)

Effects on cell and tissue processes:
- theaflavin inhibits the reaction [Diethylnitrosamine results in decreased apoptotic process], in Tongue (PMID 27058323)
- theaflavin inhibits the reaction [Diethylnitrosamine results in increased cell population proliferation], in Tongue (PMID 27058323)
- theaflavin inhibits the reaction [Diethylnitrosamine results in increased cell population proliferation], in Liver (PMID 27058323)
- [theaflavin co-treated with Polylactic Acid-Polyglycolic Acid Copolymer analog] inhibits the reaction [9,10-Dimethyl-1,2-benzanthracene results in increased cellular response to DNA damage stimulus], in Skin (PMID 23717041)
- theaflavin inhibits the reaction [9,10-Dimethyl-1,2-benzanthracene results in increased cellular response to DNA damage stimulus], in Skin (PMID 23717041)
- theaflavin affects mitotic cell cycle, in Myoblasts, Cell Line (PMID 32830510)
- theaflavin results in increased myotube cell development, in Myoblasts, Cell Line (PMID 32830510)
- theaflavin results in increased positive regulation of myoblast differentiation, in Myoblasts, Cell Line (PMID 32830510)
- theaflavin results in increased positive regulation of myoblast fusion, in Myoblasts, Cell Line (PMID 32830510)
